KLF11 (KLF transcription factor 11)
Homo sapiens, CollecTRI

Content: signed transcription factor to target gene interactions collected from curated and text-mined resources

Activated targets (6):
- HBG2 (hemoglobin subunit gamma 2): SIGNOR; PMID 10207080
- TIE1 (tyrosine kinase with immunoglobulin like and EGF like domains 1): GEREDB; PMID 17114344
- HBE1 (hemoglobin subunit epsilon 1): SIGNOR; PMID 10207080
- INS (insulin): DoRothEA-A, ExTRI, HTRI, TRRUST; PMID 15774581, 17479246, 18199129, 18593768, 19122346, 20060466, 21592955, 22801105
- HBG1 (hemoglobin subunit gamma 1): ExTRI, GEREDB, SIGNOR; PMID 10207080, 17131378
- SMAD3 (SMAD family member 3): GEREDB; PMID 17114344

Repressed targets (5):
- CAV1 (caveolin 1): ExTRI, GEREDB; PMID 15531587
- MYC (MYC proto-oncogene, bHLH transcription factor): ExTRI, NTNU curated; PMID 17114344
- PLA2G4A (phospholipase A2 group IVA): ExTRI, GEREDB; PMID 20154088
- SMAD7 (SMAD family member 7): ExTRI, GEREDB; PMID 15300592, 17931948
- SP1 (Sp1 transcription factor): GEREDB; PMID 15024015, 15531587

Targets with no sign in the literature, counted as activated by default (17):
- KLF11 (KLF transcription factor 11): ExTRI; PMID 18505768, 20124487, 22318730
- PAEP (progestagen associated endometrial protein): ExTRI; PMID 24060634
- BCL2L1 (BCL2 like 1): ExTRI; PMID 17308981
- TNF (tumor necrosis factor): ExTRI; PMID 23042817
- HBB (hemoglobin subunit beta): ExTRI; PMID 10207080
- UCP1 (uncoupling protein 1): ExTRI; PMID 20709022
- FGFR1 (fibroblast growth factor receptor 1): ExTRI; PMID 22318730
- ME3 (malic enzyme 3): ExTRI; PMID 22318730
- COL1A2 (collagen type I alpha 2 chain): ExTRI, TRRUST; PMID 24069400
- PDX1 (pancreatic and duodenal homeobox 1): DoRothEA-A, HTRI, TRRUST; PMID 19843526
- CAT (catalase): ExTRI; PMID 15774581
- GRIN1 (glutamate ionotropic receptor NMDA type subunit 1): ExTRI; PMID 22375010
- HP (haptoglobin): ExTRI; PMID 22318730
- KRT9 (keratin 9): ExTRI; PMID 22318730
- MAOA (monoamine oxidase A): ExTRI; PMID 22628545
- MAOB (monoamine oxidase B): ExTRI, HTRI; PMID 15024015, 22890201
- DRD2 (dopamine receptor D2): ExTRI, NTNU curated; PMID 22375010
